Glutathione (GSH) biosynthesis pathway
Ferroptosis Mechanisms Involved in Neurodegenerative Diseases. Cadiele Oliana Reichert, et al. Int J Mol Sci. 2020 Nov;21(22):8765. PMC7699575, F2

Glutathione (GSH) biosynthesis pathway. GSH is known as one of the small-molecule water-soluble antioxidants, the most important of somatic cells. GSH is a linear tripeptide formed by three amino acids: glutamic acid, cysteine and glycine. The thiol group present in the amino acid cysteine is considered the active site responsible for the antioxidant biochemical properties of glutathione. In biological systems, glutathione can be found in reduced form (GSH) or in oxidized form (GSSG). The oxidized form is a heterodimerization of the reduced form. The GSH/GSSG ratio is used to estimate the redox state of biological systems []. The rate-limiting compound of GSH synthesis is the non-essential amino acid cysteine. Cysteine can be imported into cells directly or in its oxidized form, cystine, through the cystine/glutamate antiporter system xc−. In humans, on chromosome 4, the SLC7A11 gene (solute carrier family 7A11) encodes the SLCA11 antiporter, which is part of a system called system xc−. The structure of this protein is heterodimeric and includes two chains: a specific light chain, xCT (SLCA11), and a heavy chain, 4F2hc (SLC3A2), which are linked by a disulfide bridge. The xCT chain has 12 transmembrane domains consisting of 501 amino acids, with the N and C terminal regions located intracellularly; it is not glycosylated and has a molecular mass of approximately 55 kDa. The heavy chain, 4F2hc, is a type II glycoprotein with a single transmembrane domain, an intracellular NH 2 terminal and a molecular weight of approximately 85 kDa. The 4F2hc chain is a subunit common to amino acid transport systems, while the xCT chain is unique to cystine/glutamate exchange. System xc− transports amino acids, independently of sodium and dependent on chloride, which are specific to import cystine and export glutamate at the same time through the plasma membrane. Both amino acids are transported in anionic form. The ratio of counter transport between cystine and glutamate is 1:1. Currently, it is known that system xc− is involved in (a) cystine uptake to maintain the extracellular balance of cysteine/redox cystine, (b) cysteine/cystine uptake for GSH synthesis and (c) non-vesicular glutamate export []. Within the cell, cystine is reduced to cysteine. This reduction reaction can be performed by intracellular GSH or by the enzyme thioredoxin reductase 1 (TRR1) []. The beginning of GSH synthesis is the formation of the γ-glutamylcysteine molecule, which is catalyzed by the enzyme glutamate cysteine ligase (GCL). GCL catalyzes the binding of glutamate and cysteine in the presence of adenosine triphosphate (ATP). Then, the enzyme GSH synthase (GS) catalyzes the formation of GSH through the link between γ-glutamylcysteine and glycine []. GSH reduces radicals (R•) non-enzymatically and organic hydroperoxides catalyzed by GSH peroxidase (GPx) and is thus converted to GSH disulfide (GSSG). GSSG is recycled to GSH by GSH reductase (GR), a reaction that uses reduced nicotinamide adenine dinucleotide phosphate (NADPH) as a cofactor []. GSH S-transferase (GST) forms GSH (GS-R) adducts from organic molecules (R) and GSH, which together with GSH and GSSG are exported from the cell by ABC transporters, mainly ABC-1 and ABC-G2 [,]. Extracellular GSH is metabolized by the γ-glutamyl transferase (GGT) ectoenzyme, which transfers the γ-glutamyl residue to different acceptor amino acids, leading to the formation of a dipeptide containing γ-glutamyl and the cysteine glycine dipeptide, which is cleaved by extracellular dipeptides to generate cysteine and glycine that can be taken up by cells, starting the glutathione biosynthesis cycle [].

Candidate Homo sapiens genes, from OCR of the figure and alias matching: GPX4, SLC7A11, SLC3A2
